iECOK1_1307: Oxidative Phosphorylation
Organism: Escherichia coli IHE3034
49 reactions and 90 genes.

- ADP [cytosol] + 4 H+ [periplasm] + Phosphate [cytosol] <=> ATP [cytosol] + H2O [cytosol] + 3 H+ [cytosol]. ATP synthase (four protons for one ATP) (periplasm) (EC 3.6.3.14), encoded by ((atpF and atpE and atpB) and (atpC and atpD and atpG and atpA and atpH) and atpI) or ((atpF and atpE and atpB) and (atpC and atpD and atpG and atpA and atpH)).
- ATP + CoA + D-Carnitine => ADP + D-carnitinyl-CoA + Phosphate in the cytosol. D-Carnitine-CoA Ligase, encoded by ECOK1_0036.
- L-Carnitinyl-CoA <=> D-carnitinyl-CoA in the cytosol. Carnitine-CoA racemase (EC 5.1.1), encoded by caiD.
- Gamma-butyrobetainyl-CoA + L-Carnitine <=> L-Carnitinyl-CoA + Gamma-butyrobetaine in the cytosol. Gamma-butyrobetainyl-CoA: carnitine CoA transferase (EC 2.8.3.21), encoded by caiB.
- L-Carnitine + Crotonobetainyl-CoA <=> L-Carnitinyl-CoA + Crotonobetaine in the cytosol. Crotonobetainyl-CoA: carnitine CoA transferase (EC 2.8.3.21), encoded by caiB.
- L-Carnitinyl-CoA <=> Crotonobetainyl-CoA + H2O in the cytosol. Carnityl-CoA dehydratse (EC 4.2.1.149), encoded by caiD.
- ATP + CoA + Crotonobetaine => ADP + Crotonobetainyl-CoA + Phosphate in the cytosol. Crotonobetaine-CoA Ligase, encoded by ECOK1_0036.
- ATP + CoA + L-Carnitine => ADP + L-Carnitinyl-CoA + Phosphate in the cytosol. Carnitine-CoA Ligase, encoded by ECOK1_0036.
- 2 H+ [cytosol] + 0.5 O2 [cytosol] + Ubiquinol-8 [cytosol] => H2O [cytosol] + 2 H+ [periplasm] + Ubiquinone-8 [cytosol]. Cytochrome oxidase bd (ubiquinol-8: 2 protons) (periplasm), encoded by (ECOK1_1039 and cydB) or (cydA and cydB).
- 4 H+ [cytosol] + 0.5 O2 [cytosol] + Ubiquinol-8 [cytosol] => H2O [cytosol] + 4 H+ [periplasm] + Ubiquinone-8 [cytosol]. Cytochrome oxidase bo3 (ubiquinol-8: 4 protons) (periplasm), encoded by cyoD and cyoC and cyoB and cyoA.
- Formate [periplasm] + 2 H+ [cytosol] + Ubiquinone-8 [cytosol] => CO2 [periplasm] + H+ [periplasm] + Ubiquinol-8 [cytosol]. Formate dehydrogenase (quinone-8) (periplasm), encoded by (fdoI and fdoH and fdnG) or (fdnG and fdnH and fdnI).
- Glycerol 3-phosphate + Ubiquinone-8 => Dihydroxyacetone phosphate + Ubiquinol-8 in the cytosol. Glycerol-3-phosphate dehydrogenase (ubiquinone-8), encoded by (glpA and glpB and glpC) or glpD.
- D-Glucose [periplasm] + H2O [periplasm] + Ubiquinone-8 [cytosol] => D-Gluconate [periplasm] + H+ [periplasm] + Ubiquinol-8 [cytosol]. Glucose dehydrogenase (ubiquinone-8 as acceptor) (periplasm), encoded by gcd or yliI.
- Hydrogen [cytosol] + 2 H+ [cytosol] + Ubiquinone-8 [cytosol] => 2 H+ [periplasm] + Ubiquinol-8 [cytosol]. Hydrogenase (ubiquinone-8: 2 protons) (periplasm), encoded by (hoxK and ECOK1_1034 and ECOK1_1035) or (hybC and hybB and hybA and hyb0) or (hycG and hycF and hycE and hycD and hycC and hycB).
- D-Lactate + Ubiquinone-8 => Pyruvate + Ubiquinol-8 in the cytosol. D-lactate dehydrogenase, encoded by dld.
- H2O + Pyruvate + Ubiquinone-8 => Acetate + CO2 + Ubiquinol-8 in the cytosol. Pyruvate oxidase, encoded by poxB.
- 4 H+ [cytosol] + NADH [cytosol] + Ubiquinone-8 [cytosol] => 3 H+ [periplasm] + NAD+ [cytosol] + Ubiquinol-8 [cytosol]. NADH dehydrogenase (ubiquinone-8 & 3 protons) (periplasm) (EC 1.6.5.3), encoded by nuoN and nuoM and nuoL and nuoK and nuoJ and nuoI and nuoH and nuoG and nuoF and nuoE and nuoC and nuoB and nuoA.
- H+ + NADH + Ubiquinone-8 => NAD+ + Ubiquinol-8 in the cytosol. NADH dehydrogenase (ubiquinone-8 ), encoded by ndh.
- H+ + NADPH + Ubiquinone-8 => NADP+ + Ubiquinol-8 in the cytosol. NADPH Quinone Reductase (Ubiquinone-8), encoded by mdaB.
- NAD+ + NADPH => NADH + NADP+ in the cytosol. NAD transhydrogenase (EC 1.6.1.3, 1.6.1.2, 1.6.1.1), encoded by sthA or (ECOK1_1720 and pntA).
- 2 H+ [cytosol] + Nitrate [cytosol] + Ubiquinol-8 [cytosol] => H2O [cytosol] + 2 H+ [periplasm] + Nitrite [cytosol] + Ubiquinone-8 [cytosol]. Nitrate reductase (Ubiquinol-8) (periplasm), encoded by (narV and narW and narH and narG) or (narG and narH and narJ and narI).
- 5 H+ + 3 NADH + Nitrite => 2 H2O + 3 NAD+ + Ammonium in the cytosol. Nitrite Reductase (NADH) (EC 1.7.1.4, 1.7.1.15), encoded by nirB and nirD.
- ATP + Diphosphate <=> ADP + Inorganic triphosphate in the cytosol. Polyphosphate kinase, encoded by ppk.
- ATP + Phosphate <=> ADP + Diphosphate in the cytosol. Polyphosphate kinase, encoded by ppk.
- L-Lactate + Ubiquinone-8 => Pyruvate + Ubiquinol-8 in the cytosol. L-Lactate dehydrogenase (ubiquinone) (EC 1.1.2.3), encoded by lldD or (ECOK1_0297 and ECOK1_0298 and ECOK1_0299).
- 2 O2 + Ubiquinol-8 => 2 H+ + 2 Superoxide anion + Ubiquinone-8 in the cytosol. Quinol monooxygenase (Ubiquinol-8), encoded by ygiN.
- Ubiquinone-8 + Succinate => Fumarate + Ubiquinol-8 in the cytosol. Succinate dehydrogenase (irreversible), encoded by sdhC and sdhD and sdhA and sdhB.
- H+ + NADPH + Oxidized thioredoxin => NADP+ + Reduced thioredoxin in the cytosol. Thioredoxin reductase (NADPH) (EC 1.8.1.9, 1.6.4.5), encoded by (trx and trxB) or (trxB and ECOK1_2926).
- 2 H+ [periplasm] + NADH [cytosol] + NADP+ [cytosol] => 2 H+ [cytosol] + NAD+ [cytosol] + NADPH [cytosol]. NAD(P) transhydrogenase (periplasm) (EC 1.6.1.1), encoded by ECOK1_1720 and pntA.
- 2 H+ [cytosol] + Menaquinol 8 [cytosol] + 0.5 O2 [cytosol] => H2O [cytosol] + 2 H+ [periplasm] + Menaquinone 8 [cytosol]. Cytochrome oxidase bd (menaquinol-8: 2 protons) (periplasm), encoded by ECOK1_1039 and cydB.
- Formate [periplasm] + 2 H+ [cytosol] + Menaquinone 8 [cytosol] => CO2 [periplasm] + H+ [periplasm] + Menaquinol 8 [cytosol]. Formate Dehydrogenase (menaquinone-8) (periplasm), encoded by (fdnG and fdnH and fdnI) or (fdoI and fdoH and fdnG).
- Dimethyl sulfoxide + Menaquinol 8 => Dimethyl sulfide + H2O + Menaquinone 8 in the cytosol. Dimethyl sulfoxide reductase (Menaquinol 8), encoded by ynfE and ECOK1_1705 and dmsB_2 and dmsC.
- Glycerol 3-phosphate + Menaquinone 8 => Dihydroxyacetone phosphate + Menaquinol 8 in the cytosol. Glycerol-3-phosphate dehydrogenase (menaquinone-8), encoded by glpA and glpB and glpC.
- 2 H+ [cytosol] + Menaquinol 8 [cytosol] + Nitrate [cytosol] => H2O [cytosol] + 2 H+ [periplasm] + Menaquinone 8 [cytosol] + Nitrite [cytosol]. Nitrate reductase (Menaquinol-8) (periplasm), encoded by (narV and narW and narH and narG) or (narG and narH and narJ and narI).
- L-Lactate + Menaquinone 8 => Menaquinol 8 + Pyruvate in the cytosol. L-Lactate dehydrogenase (menaquinone) (EC 1.1.2.3), encoded by lldD or (ECOK1_0297 and ECOK1_0298 and ECOK1_0299).
- Menaquinol 8 + 2 O2 => 2 H+ + Menaquinone 8 + 2 Superoxide anion in the cytosol. Quinol monooxygenase (menaquinol 8), encoded by ygiN.
- Hydrogen [cytosol] + 2 H+ [cytosol] + Menaquinone 8 [cytosol] => 2 H+ [periplasm] + Menaquinol 8 [cytosol]. Hydrogenase (menaquinone8: 2 protons) (periplasm), encoded by (hoxK and ECOK1_1034 and ECOK1_1035) or (hybC and hybB and hybA and hyb0).
- H+ + Menaquinol 8 + Trimethylamine N-oxide => H2O + Menaquinone 8 + Trimethylamine in the cytosol. Trimethylamine N-oxide reductase (menaquinol 8), encoded by ynfE and ECOK1_1705 and dmsB_2 and dmsC.
- H+ + Menaquinone 8 + NADH => Menaquinol 8 + NAD+ in the cytosol. NADH dehydrogenase (menaquinone-8 & 0 protons), encoded by ndh.
- H+ [periplasm] + Menaquinol 8 [cytosol] + Trimethylamine N-oxide [periplasm] => H2O [periplasm] + Menaquinone 8 [cytosol] + Trimethylamine [periplasm]. Trimethylamine N-oxide reductase (menaquinol 8) (periplasm), encoded by torC and torA.
- 4 H+ [cytosol] + Menaquinone 8 [cytosol] + NADH [cytosol] => 3 H+ [periplasm] + Menaquinol 8 [cytosol] + NAD+ [cytosol]. NADH dehydrogenase (menaquinone-8 & 3 protons) (periplasm) (EC 1.6.5.3), encoded by nuoN and nuoM and nuoL and nuoK and nuoJ and nuoI and nuoH and nuoG and nuoF and nuoE and nuoC and nuoB and nuoA.
- Dimethyl sulfoxide [periplasm] + Menaquinol 8 [cytosol] => Dimethyl sulfide [periplasm] + H2O [periplasm] + Menaquinone 8 [cytosol]. Dimethyl sulfoxide reductase (Menaquinol 8) (periplasm), no gene assigned.
- H+ + Menaquinone 8 + NADPH => Menaquinol 8 + NADP+ in the cytosol. NADPH Quinone Reductase (Menaquinone-8), encoded by mdaB.
- 2-Demethylmenaquinone 8 + Glycerol 3-phosphate => 2-Demethylmenaquinol 8 + Dihydroxyacetone phosphate in the cytosol. Glycerol-3-phosphate dehydrogenase (demethylmenaquinone-8) (EC 1.1.99.5), encoded by glpA and glpB and glpC.
- 2-Demethylmenaquinol 8 [cytosol] + H+ [periplasm] + Trimethylamine N-oxide [periplasm] => 2-Demethylmenaquinone 8 [cytosol] + H2O [periplasm] + Trimethylamine [periplasm]. Trimethylamine N-oxide reductase (demethylmenaquinol 8) (periplasm), encoded by torC and torA.
- 2-Demethylmenaquinone 8 [cytosol] + Hydrogen [cytosol] + 2 H+ [cytosol] => 2-Demethylmenaquinol 8 [cytosol] + 2 H+ [periplasm]. Hydrogenase (Demethylmenaquinone-8: 2 protons) (periplasm) (EC 1.18.99.1), encoded by (hoxK and ECOK1_1034 and ECOK1_1035) or (hybC and hybB and hybA and hyb0).
- 2-Demethylmenaquinone 8 [cytosol] + 4 H+ [cytosol] + NADH [cytosol] => 2-Demethylmenaquinol 8 [cytosol] + 3 H+ [periplasm] + NAD+ [cytosol]. NADH dehydrogenase (demethylmenaquinone-8 & 3 protons) (periplasm) (EC 1.6.5.3), encoded by nuoN and nuoM and nuoL and nuoK and nuoJ and nuoI and nuoH and nuoG and nuoF and nuoE and nuoC and nuoB and nuoA.
- 2-Demethylmenaquinone 8 + H+ + NADH => 2-Demethylmenaquinol 8 + NAD+ in the cytosol. NADH dehydrogenase (demethylmenaquinone-8 & 0 protons), encoded by ndh.
- 2-Demethylmenaquinone 8 + H+ + NADPH => 2-Demethylmenaquinol 8 + NADP+ in the cytosol. NADPH Quinone Reductase (2-Demethylmenaquinone-8), encoded by mdaB.

Genes: atpF, atpE, atpB, atpC, atpD, atpG, atpA, atpH, atpI, caiD, caiB, ECOK1_0036, ECOK1_1039, cydB, cydA, cyoD, cyoC, cyoB, cyoA, fdoI, fdoH, fdnG, fdnH, fdnI, glpA, glpB, glpC, glpD, ynfE, ECOK1_1705, dmsB_2, dmsC, gcd, yliI, lldD, ECOK1_0297, ECOK1_0298, ECOK1_0299, hoxK, ECOK1_1034, ECOK1_1035, hybC, hybB, hybA, hyb0, hycG, hycF, hycE, hycD, hycC, hycB, dld, ndh, nuoN, nuoM, nuoL, nuoK, nuoJ, nuoI, nuoH, nuoG, nuoF, nuoE, nuoC, nuoB, nuoA, mdaB, sthA, ECOK1_1720, pntA, narV, narW, narH, narG, narJ, narI, nirB, nirD, ppk, poxB, ygiN, sdhC, sdhD, sdhA, sdhB, torC, torA, trx, trxB, ECOK1_2926